Organism: Rattus norvegicus
Source: PhosphoSitePlus regulatory sites

Modified sites with a known effect (1):
- S51 phosphorylation: RAANRSHsAGRTPGR | function: intracellular localization; activity, inhibited | process: cell growth, inhibited | note: phosphorylation decreased dendritic length | PMID 21725312

Protein: Cdc20 (cell division cycle 20)
Protein type: Cell cycle regulation; Ubiquitin conjugating system
UniProt: Q62623
